# putative membrane protein
KEGG ortholog K01421
Symbol: yhgE

Functional classification:
KEGG Orthology (KO) > Not Included in Pathway or Brite > Poorly characterized > General function prediction only

Genes in model organisms:
Bacillus subtilis subsp. subtilis 168: yhgE

Cross-references:
COG: COG1511
TC: 3.A.1.155
